# Ecgonine methyl ester + H2O <=> Ecgonine + Methanol
KEGG reaction R06729

[Equation]
Ecgonine methyl ester + H2O <=> Ecgonine + Methanol

[Compounds]
  H2O (C00001, H2O)
  Methanol (C00132, CH4O)
  Ecgonine (C10858, C9H15NO3)
  Ecgonine methyl ester (C12448, C10H17NO3)

[Substrate-product pairs]
  Ecgonine / Ecgonine methyl ester (RC00460)
  Methanol / Ecgonine methyl ester (RC00461)

[Pathways]
  Tropane, piperidine and pyridine alkaloid biosynthesis (map00960)

[Enzymes]
  (EC 3.1.1.-)

[Comment]
  ecgonine methyl esterase

[References]
  Lister DL et al. Degradation of cocaine by a mixed culture of Pseudomonas fluorescens MBER and Comamonas acidovorans MBLF. Appl Environ Microbiol 62:94-9 (1996) PMID:8572717
